Reaction: L-histidinol-phosphate phosphohydrolase
KEGG reaction R03013

Equation:
L-Histidinol phosphate + H2O <=> L-Histidinol + Orthophosphate

Compounds:
* H2O (C00001, H2O)
* Orthophosphate (C00009, H3PO4)
* L-Histidinol (C00860, C6H11N3O)
* L-Histidinol phosphate (C01100, C6H12N3O4P)

Substrate-product pairs:
* L-Histidinol / L-Histidinol phosphate (RC00017)

Pathways:
* Histidine metabolism (map00340)
* Metabolic pathways (map01100)
* Biosynthesis of secondary metabolites (map01110)
* Biosynthesis of amino acids (map01230)

Modules:
* Histidine biosynthesis, PRPP => histidine (M00026)

Enzymes:
* histidinol-phosphatase (EC 3.1.3.15)

Orthologs:
* imidazoleglycerol-phosphate dehydratase / histidinol-phosphatase (hisB, K01089): E. coli hisB
* histidinol-phosphatase (PHP family) (hisK, hisJ, K04486): budding yeast HIS2
* histidinol-phosphatase (hisN, K05602)
* inositol-phosphate phosphatase / L-galactose 1-phosphate phosphatase / histidinol-phosphatase (IMPL2, K18649): Arabidopsis IMPL2
* histidinol-phosphatase (K28842)

Cross-references:
* RHEA: 14468
